A drug

## Properties
* Formula: C8H8N2O3S
* Exact mass: 212.0256
* Mol weight: 212.23

## Efficacy
* Anticonvulsant, Antiepileptic

## Targets
* SCN1A
* SCN2A
* SCN3A
* SCN4A
* SCN5A
* SCN8A
* SCN9A
* SCN10A
* SCN11A
* CACNA1-T

## Pathways of the targets
* MAPK signaling pathway (hsa04010)
* Calcium signaling pathway (hsa04020)
* Dopaminergic synapse (hsa04728)

## Metabolism
* Enzyme: CYP3A

## Class
* Cardiovascular agent
* DG01575  Calcium channel blocker
* DG01573  Calcium channel T type blocker
* Neuropsychiatric agent
* DG03199  Antiepileptic agent
* Metabolizing enzyme substrate
* DG01633  CYP3A/CYP3A4 substrate

Name of this drug: Zonisamide (JP18/USP/INN)
KEGG drug D00538
Also called: Excegran (TN)

## Classification
* Anatomical Therapeutic Chemical (ATC) classification > N NERVOUS SYSTEM > N03 ANTIEPILEPTICS > N03A ANTIEPILEPTICS > N03AX Other antiepileptics > N03AX15 Zonisamide
* USP drug classification > Anticonvulsants > Sodium Channel Agents > Zonisamide
* Therapeutic category of drugs in Japan > 1  Agents affecting nervous system and sensory organs > 11  Agents affecting central nervous system > 113  Antiepileptics > 1139  Others
* Therapeutic category of drugs in Japan > 1  Agents affecting nervous system and sensory organs > 11  Agents affecting central nervous system > 116  Antiparkinsonian agents > 1169  Others
* Drug groups > Cardiovascular agent > DG01575  Calcium channel blocker > DG01573  Calcium channel T type blocker
* Drug groups > Neuropsychiatric agent > DG03199  Antiepileptic agent
* Drug groups > Metabolizing enzyme substrate > DG01633  CYP3A/CYP3A4 substrate
* Drug classes > Neuropsychiatric agent > DG03199  Antiepileptic agent
* Target-based classification of drugs > Ion channels > Voltage-gated ion channels > Sodium channels > SCN1A
* Target-based classification of drugs > Ion channels > Voltage-gated ion channels > Sodium channels > SCN2A
* Target-based classification of drugs > Ion channels > Voltage-gated ion channels > Sodium channels > SCN3A
* Target-based classification of drugs > Ion channels > Voltage-gated ion channels > Sodium channels > SCN4A
* Target-based classification of drugs > Ion channels > Voltage-gated ion channels > Sodium channels > SCN5A
* Target-based classification of drugs > Ion channels > Voltage-gated ion channels > Sodium channels > SCN8A
* Target-based classification of drugs > Ion channels > Voltage-gated ion channels > Sodium channels > SCN9A
* Target-based classification of drugs > Ion channels > Voltage-gated ion channels > Sodium channels > SCN10A
* Target-based classification of drugs > Ion channels > Voltage-gated ion channels > Sodium channels > SCN11A
* Target-based classification of drugs > Ion channels > Voltage-gated ion channels > Calcium channels > CACNA1-T
* Drugs listed in the Japanese Pharmacopoeia > Chemicals
* New drug approvals in the USA [br08319.html] > New molecular entities and new therapeutic biological products
* New drug approvals in Europe [br08329.html] > European public assessment reports (EPAR) authorised medicine
* New drug approvals in the USA, Europe and Japan [br08328.html] > Approval dates by FDA, EMA and PMDA
* Drug metabolizing enzymes and transporters [br08309.html] > Drug metabolizing enzymes

## Comment
* Benzisoxazole derivative
* Same as: C07504
* Therapeutic category: 1139 1169
* ATC code: N03AX15
* Product: D00538<JP/US>

## Cross-references
* CAS: 68291-97-4
* PubChem: 7847604
* PDB-CCD: ZON[PDBj]
* LigandBox: D00538
* NIKKAJI: J20.559A
